CoV Non-structural protein 14
Class: protein
Family: Coronavirus (CoV) proteins

Ligands:
'1988 (inhibitor, inhibition; pIC50 5.7; sars-cov-2)
'2882 (inhibitor, inhibition; pIC50 5.2; sars-cov-2)
'9213 (inhibitor, inhibition; pIC50 4.7; sars-cov-2)
CoV nsp16 inhibitor 2a [PMID: 34257831] (inhibitor, inhibition; pIC50 8.1; sars-cov-2; PMID 34257831)
HK370 (inhibitor, inhibition; pIC50 7.5; sars-cov-2; PMID 39220762)
NSC620333 (inhibitor, binding; pKd 6.4; sars-cov-2)
NSC620333 (inhibitor, inhibition; pIC50 5.3; sars-cov-2)
RU-0415529 (inhibitor, inhibition; pIC50 6.4; sars-cov-2; PMID 39663451)
SS148 (inhibitor, binding; pKd 7.3; sars-cov-2; PMID 39478665)
SS148 (inhibitor, inhibition; pIC50 7.2; sars-cov-2; PMID 39478665)
TDI-015051 (inhibitor, inhibition; pIC50 9.8; sars-cov-2; PMID 39663451)
TO507 (inhibitor, binding; pKd 7.6; sars-cov-2; PMID 34152728)
TO507 (inhibitor, inhibition; pIC50 8.5; sars-cov-2; PMID 34152728)
compound 25 [PMID: 35439007] (inhibitor, inhibition, selective; pIC50 7.7; sars-cov-2; PMID 35439007)
compound 58 [PMID: 40910582] (inhibitor, inhibition; pIC50 9.6; sars-cov-2; PMID 40910582)